# C5a-C8y:O5a+*-*+C8y:C2b+C6a-C8x+C6a; C6a-C8y:O6a+*-*+C8y:C8y+O6a-C8y+O1a
KEGG reaction class RC00937 (atom-type changes at the reaction centre, the different atoms and the matched atoms)

[Substrate-product pairs]
  (3E)-4-(2-Carboxyphenyl)-2-oxobut-3-enoate / 1-Hydroxy-2-naphthoate
  1-Hydroxy-2-naphthoate / (3Z)-4-(2-Carboxyphenyl)-2-oxobut-3-enoate

[Reactions]
  1-Hydroxy-2-naphthoate + Oxygen <=> (3E)-4-(2-Carboxyphenyl)-2-oxobut-3-enoate (R03466)
  1-Hydroxy-2-naphthoate + Oxygen <=> (3Z)-4-(2-Carboxyphenyl)-2-oxobut-3-enoate (R07657)
